R3HDM2 (R3H domain containing 2)
Signalling relations curated in SPIKE. Organism: Homo sapiens.

Interacts with: ATXN1 (Y2H) [PMID 16713569, 17145710]